Curated lipid reactions of one Homo sapiens enzyme (SwissLipids):

- a cardiolipin => a cardiolipin [RHEA:38696]

The entry described above is PLSCR3 (Phospholipid scramblase 3, Q9NRY6), Homo sapiens.